Pathway figure: Pleiotropic effects of acarbose on atherosclerosis development in rabbits are mediated via upregulating AMPK signals
Paper: Pleiotropic effects of acarbose on atherosclerosis development in rabbits are mediated via upregulating AMPK signals. Kuei-Chuan Chan, et al. Sci Rep. 2016;6:38642. PMC5141573, F8

Caption: . Schematic diagram of the proposed mechanism of acarbose-induced inhibition of atherosclerosis in rabbits and VSMC proliferation/migration via the AMPK-NO-Ras signaling pathway.
